UMP biosynthesis III (MetaCyc pathway; reactions matched in BKMS-react)

1. 2 ATP + L-glutamine + hydrogencarbonate + H2O = 2 ADP + phosphate + L-glutamate + carbamoyl phosphate
   enzyme: carbamoyl-phosphate synthase (ammonia) (EC 6.3.4.16) [Homo sapiens CPS1, CAD; Mus musculus Cps1, Cad; Saccharomyces cerevisiae S288C CPA2, URA2; Escherichia coli K-12 carB; Arabidopsis thaliana CARB; Bacillus subtilis subsp. subtilis str. 168 pyrAB, carB]; carbamoyl-phosphate synthase (glutamine-hydrolysing) (EC 6.3.5.5) [Homo sapiens CAD; Mus musculus Cad; Saccharomyces cerevisiae S288C CPA1, CPA2, URA2; Escherichia coli K-12 carA, carB; Arabidopsis thaliana CARA, CARB; Bacillus subtilis subsp. subtilis str. 168 pyrAA, pyrAB, carA, carB]
   note: multi-step reaction (see R00256+R10948+R10949+R01395); natural substrates, multi-step reaction
   ids: KEGG R00575; MetaCyc CARBPSYN-RXN; SABIO-RK 203; BRENDA BR152
2. (S)-dihydroorotate + H2O = N-carbamoyl-L-aspartate
   enzyme: dihydroorotase (EC 3.5.2.3) [Homo sapiens CAD; Mus musculus Cad; Saccharomyces cerevisiae S288C URA4; Escherichia coli K-12 pyrC; Arabidopsis thaliana PYR4; Bacillus subtilis subsp. subtilis str. 168 pyrC]
   note: natural substrates
   ids: KEGG R01993; MetaCyc DIHYDROOROT-RXN; SABIO-RK 399; BRENDA BR26106
3. (S)-dihydroorotate + NAD+ = orotate + NADH + H+
   enzyme: dihydroorotate dehydrogenase (NAD+) (EC 1.3.1.14) [Bacillus subtilis subsp. subtilis str. 168 pyrD]
   note: natural substrates
   ids: KEGG R01869; MetaCyc OROTATE-REDUCTASE-NADH-RXN; SABIO-RK 486; BRENDA BR36799
4. orotidine 5'-phosphate = UMP + CO2
   enzyme: orotidine-5'-phosphate decarboxylase (EC 4.1.1.23) [Homo sapiens UMPS; Mus musculus Umps; Saccharomyces cerevisiae S288C URA3; Escherichia coli K-12 pyrF; Arabidopsis thaliana PYRE-F; Bacillus subtilis subsp. subtilis str. 168 pyrF]
   note: natural substrates
   ids: KEGG R00965; MetaCyc OROTPDECARB-RXN; SABIO-RK 463; BRENDA BR284
5. orotidine 5'-phosphate + diphosphate = orotate + 5-phospho-alpha-D-ribose 1-diphosphate
   enzyme: orotate phosphoribosyltransferase (EC 2.4.2.10) [Homo sapiens UMPS; Mus musculus Umps; Saccharomyces cerevisiae S288C URA5, URA10; Escherichia coli K-12 pyrE; Arabidopsis thaliana PYRE-F; Bacillus subtilis subsp. subtilis str. 168 pyrE]
   note: natural substrates
   ids: KEGG R01870; MetaCyc OROPRIBTRANS-RXN; SABIO-RK 401; BRENDA BR44268
6. carbamoyl phosphate + L-aspartate = phosphate + N-carbamoyl-L-aspartate
   enzyme: aspartate carbamoyltransferase (EC 2.1.3.2) [Homo sapiens CAD; Mus musculus Cad; Saccharomyces cerevisiae S288C URA2; Escherichia coli K-12 pyrB; Arabidopsis thaliana PYRB; Bacillus subtilis subsp. subtilis str. 168 pyrB]
   note: natural substrates
   ids: KEGG R01397; MetaCyc ASPCARBTRANS-RXN; SABIO-RK 398; BRENDA BR43949
Gene names in square brackets are Swiss-Prot proteins with that EC number.